Pathway figure: Comprehensive Computational Assessment of SNAI1 and SNAI2 in Gastric Cancer: Linking EMT, Tumor Microenvironment, and Survival Outcomes
Paper: Comprehensive Computational Assessment of SNAI1 and SNAI2 in Gastric Cancer: Linking EMT, Tumor Microenvironment, and Survival Outcomes. Maryam Kalantari-Dehaghi, et al. Cancer Inform. 2025;24(NA). PMC12214337, F12
Candidate Homo sapiens genes, from OCR of the figure and alias matching: SNAI2, SDC3, MMP11

Caption: High expression levels of SNAI1 and SNAI2 are associated with increased risk, supported by specific biological pathways and immune cell interactions
